RHEA:21656: CDP-paratose 2-epimerase

Enzyme classification: EC 5.1.3.10, CDP-paratose 2-epimerase
Equation: CDP-alpha-D-paratose = CDP-3,6-dideoxy-alpha-D-mannose
Left side:
- CDP-alpha-D-paratose [CDP-3,6-dideoxy-α-D-glucose(2−)]: CHEBI:70785; formula C15H23N3O14P2, charge -2; SMILES C[C@H]1O[C@H](OP(=O)([O-])OP(=O)([O-])OC[C@H]2O[C@@H](n3ccc(N)nc3=O)[C@H](O)[C@@H]2O)[C@H](O)C[C@@H]1O
Right side:
- CDP-3,6-dideoxy-alpha-D-mannose [CDP-3,6-dideoxy-α-D-mannose(2−)]: CHEBI:88041; formula C15H23N3O14P2, charge -2; SMILES C[C@H]1O[C@H](OP(=O)([O-])OP(=O)([O-])OC[C@H]2O[C@@H](n3ccc(N)nc3=O)[C@H](O)[C@@H]2O)[C@@H](O)C[C@@H]1O
Reaction SMILES (left to right): C[C@H]1O[C@H](OP(=O)([O-])OP(=O)([O-])OC[C@H]2O[C@@H](N3C=CC(N)=NC3=O)[C@H](O)[C@@H]2O)[C@H](O)C[C@@H]1O>>C[C@H]1O[C@H](OP(=O)([O-])OP(=O)([O-])OC[C@H]2O[C@@H](N3C=CC(N)=NC3=O)[C@H](O)[C@@H]2O)[C@@H](O)C[C@@H]1O
Status: approved, chemically balanced.
Gene Ontology function: GO:0047732 CDP-abequose epimerase activity
Cross-references: MetaCyc RXN-9160; KEGG R04266

Enzymes curated in Swiss-Prot (1 proteins, 1 organisms):
- Salmonella typhi: rfbE, CDP-paratose 2-epimerase (P14169)

Literature: PMID:12642575, PMID:7826006
